phosphodiesterase 4A
Class: enzyme
Family: Phosphodiesterases, 3',5'-cyclic nucleotide (PDEs)
Genes: human PDE4A; mouse Pde4a; rat Pde4a

Ligands:
- Approved drug: apremilast (inhibitor, inhibition, selective; pIC50 7.8; human; PMID 24882690)
- Approved drug: ensifentrine (inhibitor, inhibition; pIC50 5.8; human; PMID 16682455)
- Approved drug: ibudilast (inhibitor, inhibition; pIC50 7.3; human; PMID 18686943)
- Approved drug: nerandomilast (inhibitor, inhibition; pIC50 6.6; human; PMID 35517783)
- 6-Hydroxy-5,7-dimethoxyflavone (inhibitor, inhibition, selective; pIC50 5.1; human; PMID 28263828)
- CDP840 (inhibitor, inhibition, family selective; pKi 8.0; human; PMID 9631241)
- MK-0359 (inhibitor, inhibition; pIC50 8.8; human; PMID 17428447)
- MK-0873 (inhibitor, inhibition; pIC50 8.2; human; PMID 18835163)
- RS-25344 (inhibitor, inhibition; pIC50 7.2; human; PMID 9720765)
- Ro20-1724 (inhibitor, inhibition, family selective; pIC50 6.5; human; PMID 9177268)
- YM976 (inhibitor, inhibition, selective; pIC50 8.3; human; PMID 10991987)
- lenrispodun (inhibitor, inhibition; pIC50 6.8; human; PMID 26789933)
- piclamilast (inhibitor, inhibition; pKi 8.8; human; PMID 8201604)
- revamilast (inhibitor, inhibition; pIC50 8.6; human)
- rolipram (inhibitor, inhibition, family selective; pIC50 9.0; human; PMID 9177268)